Pathway figure: Galactose-containing molecules and their synthesis, an understudied pathway that is essential for in vivo fungal growth
Paper: Aspergillus fumigatus and Aspergillosis in 2019. Jean-Paul Latgé, et al. Clin Microbiol Rev. 2020 Jan;33(1):e00140-18. PMC6860006, FIG 14

Caption: Galactose-containing molecules and their synthesis, an understudied pathway that is essential for in vivo fungal growth. GM, galactomannan; GAG, galactosaminogalactan; Ugm1, UDP galactospyranose mutase; Uge3/5, UDP glucose epimerase; GfsA, galactofuranosyltransferase; Gt4C, Scl1/2, and Adg3 are members of the biosynthetic cluster for galactosaminogalactan; Dfg, orthologs of the DCW5/DFG1 pathway of yeast involved in the binding of the GM to β1,3 glucans; m, mycelium; c, conidium; ManPol, a complex of 11 mannosyltransferases involved in the synthesis of the conidial mannan (based on data from references , , , , and ), indicates the unknown members of this biosynthetic pathway.
